(L1dAlt)1 (LFuc2Me)2 (LRha)1
KEGG glycan G09113

Properties
Mass: 630.6
Composition: (L1dAlt)1 (LFuc2Me)2 (LRha)1
